Relations of Homo sapiens RPL7AP25 in Comparative Toxicogenomics Database, through Pathway Commons

RPL7AP25 is affected by cadmium dichloride [PMID 26472689].